Enzyme: RIPK2 (receptor interacting serine/threonine kinase 2)
Organism: Homo sapiens
Source: iPTMnet

Substrates (phosphorylation sites) (2):
- IRF5 (interferon regulatory factor 5): S435 (SIGNOR); S446 (SIGNOR); PMID 22412986
- RIPK2 (receptor interacting serine/threonine kinase 2): S176 (neXtProt); Y474 (neXtProt); S176 (SIGNOR); S176 (UniProt); Y474 (UniProt); PMID 16824733, 21123652
